# FMN regulon

Organism: Burkholderia pseudomallei K96243
Source: RegPrecise 3
Regulator type: RNA regulatory element
Size: 1 genes in 1 operons
Method: comparative genomics reconstruction; positions are relative to the first gene's start codon

Regulated operons:
Operon ribB
  Element: TGCGTCTTCAGGGCG... at -290 (score 95.6)
  ribB (BPSL0678): 3,4-dihydroxy-2-butanone 4-phosphate synthase

Biological process: Riboflavin biosynthesis
Effector: Flavin mononucleotide
Regulator family: RF00050
Regulog: FMN - Burkholderia
